Organism: Homo sapiens

Regulation collected from pathway and interaction resources:
- AR (Androgen receptor) regulates transcription of [this gene product] [HTRIdb; PMID 20610535]
- FOXG1 (Forkhead box protein G1) represses transcription of [this gene product] [Pavlidis2021; PMID 30392794]
- HAND2 (Heart- and neural crest derivatives-expressed protein 2) represses transcription of [this gene product] [GOA; PMID 24161931]
- ZBTB18 (Zinc finger and BTB domain-containing protein 18) represses transcription of [this gene product] [Pavlidis2021; PMID 30392794]
- hsa-miR-218-2-3p targets the mRNA of [this gene product] [miRTarBase; PMID 23720784]

Intercellular roles and location: ecm, intracellular, ligand, secreted

Target: SLIT3
Identifier: O75094
Protein name: Slit homolog 3 protein